Organism: Listeria monocytogenes serotype 4b (strain F2365)

Sub-pathway: malonyl-CoA from acetyl-CoA
Step 1 of 1: Acetyl-coenzyme A carboxylase carboxyl transferase subunit alpha, gene accA (LMOf2365_1594), UniProt Q71Z95, EC 2.1.3.15
  N(6)-carboxybiotinyl-L-lysyl-[protein] + acetyl-CoA = N(6)-biotinyl-L-lysyl-[protein] + malonyl-CoA [RHEA:54728]
  Location: Cytoplasm
  Function: Component of the acetyl coenzyme A carboxylase (ACC) complex. First, biotin carboxylase catalyzes the carboxylation of biotin on its carrier protein (BCCP) and then the CO(2) group is transferred by the carboxyltransferase to acetyl-CoA to form malonyl-CoA.
  Evidence for the pathway: by sequence model
Step 1 of 1: Acetyl-coenzyme A carboxylase carboxyl transferase subunit beta, gene accD (LMOf2365_1595), UniProt Q71Z94, EC 2.1.3.15
  N(6)-carboxybiotinyl-L-lysyl-[protein] + acetyl-CoA = N(6)-biotinyl-L-lysyl-[protein] + malonyl-CoA [RHEA:54728]
  Cofactors: Zn(2+)
  Location: Cytoplasm
  Evidence for the pathway: by sequence model

Pathway: malonyl-CoA biosynthesis (lipid metabolism) in Listeria monocytogenes serotype 4b (strain F2365).
